Xenobiotic Inhibition of Dopamine-beta-Hydroxylase and subsequent reduced fecundity
Adverse outcome pathway 73, AOP-Wiki. Short name: DBH inhibition

Events in order:
1. Molecular initiating event: Inhibition, Inhibition of Dopamine-beta-hydroxylase [molecular level]
2. Key event: Decreased, Synthesis of NE [cellular level]
3. Key event: Decreased, GnRH cfos activity [molecular level]
4. Key event: Decreased, GnRH pulsatility/release [cellular level]
5. Key event: Decreased, LH Surge [cellular level]
6. Key event: Delayed, Ovulation [individual level]
7. Key event: Decreased, Cortical granule release/distribution upon fertilization [cellular level]
8. Key event: Altered, Formation of cortical envelope [cellular level]
9. Key event: Abnormal, Sperm penetration (polyspermy) [cellular level]
10. Key event: Altered, Chromosome number (polyploid) zygote [cellular level]
11. Adverse outcome: Decreased, Decreased fecundity [individual level]